Heparan sulfate glucosamine 3-O-sulfotransferase 5 (gene HS3ST5, UniProt Q8IZT8, HMDBP00351, locus 6q21); also called 3-OST-5, Heparan sulfate 3-O-sulfotransferase 5, Heparan sulfate D-glucosaminyl 3-O-sulfotransferase 5, h3-OST-5

Organism: Homo sapiens
Type: enzyme
EC: 2.8.2.23
Location: Golgi apparatus membrane; Single-pass type II membrane protein (Probable)
General function: Involved in sulfotransferase activity
Specific function: Sulfotransferase that utilizes 3'-phospho-5'-adenylyl sulfate (PAPS) to catalyze the transfer of a sulfo group to position 3 of glucosamine residues in heparan. Catalyzes the rate limiting step in the biosynthesis of heparan sulfate (HSact). This modification is a crucial step in the biosynthesis of anticoagulant heparan sulfate as it completes the structure of the antithrombin pentasaccharide binding site. Also generates GlcUA-GlcNS or IdoUA-GlcNS and IdoUA2S-GlcNH2. The substrate-specific O-sulfation generates an enzyme-modified heparan sulfate which acts as a binding receptor to Herpes simplex virus-1 (HSV-1) and permits its entry.
Domains: Sulfotransfer_1 (PF00685)

Reactions:
Phosphoadenosine phosphosulfate + [heparan sulfate]-glucosamine = Adenosine 3',5'-diphosphate + [heparan sulfate]-glucosamine 3-sulfate (experimental data)

Pathways:
Glycosaminoglycan biosynthesis - heparan sulfate / heparin (map00534)

Associated metabolites:
Phosphoadenosine phosphosulfate; Adenosine 3',5'-diphosphate

Gene Ontology:
Biological process: carbohydrate metabolic process; glycosaminoglycan biosynthetic process; heparan sulfate proteoglycan biosynthetic process, enzymatic modification; negative regulation of coagulation; protein sulfation; regulation of viral entry into host cell
Cellular component: Golgi membrane; integral to membrane
Function: sulfotransferase activity; transferase activity, transferring sulfur-containing groups; catalytic activity; transferase activity
Molecular function: 3'-phosphoadenosine 5'-phosphosulfate binding; [heparan sulfate]-glucosamine 3-sulfotransferase 1 activity

References:
PMID 14702039, PMID 15489334, PMID 12138164, PMID 12740361, PMID 15026143